# GABBR1
Organism: Homo sapiens
Identifier: Q9UBS5
Protein name: Gamma-aminobutyric acid type B receptor subunit 1

Regulation collected from pathway and interaction resources:
- GAD1+SLC32A1 complex acts on GABBR1 [CellChatDB, CellPhoneDB; PMID 30541966, 32871173]
- GAD1+SLC6A1 complex acts on GABBR1 [CellChatDB, CellPhoneDB; PMID 30541966, 32871173]
- GAD1+SLC6A11 complex acts on GABBR1 [CellChatDB, CellPhoneDB; PMID 30541966, 32871173]
- GAD1+SLC6A12 complex acts on GABBR1 [CellChatDB, CellPhoneDB; PMID 30541966, 32871173]
- GAD1+SLC6A13 complex acts on GABBR1 [CellChatDB, CellPhoneDB; PMID 30541966, 32871173]
- GAD1+SLC6A6 complex acts on GABBR1 [CellChatDB, CellPhoneDB; PMID 30541966, 32871173]
- GAD1+SLC6A8 complex acts on GABBR1 [CellChatDB, CellPhoneDB; PMID 30541966, 32871173]
- GAD2+SLC32A1 complex acts on GABBR1 [CellChatDB, CellPhoneDB; PMID 30541966, 32871173]
- GAD2+SLC6A1 complex acts on GABBR1 [CellChatDB, CellPhoneDB; PMID 30541966, 32871173]
- GAD2+SLC6A11 complex acts on GABBR1 [CellChatDB, CellPhoneDB; PMID 30541966, 32871173]
- GAD2+SLC6A12 complex acts on GABBR1 [CellChatDB, CellPhoneDB; PMID 30541966, 32871173]
- GAD2+SLC6A13 complex acts on GABBR1 [CellChatDB, CellPhoneDB; PMID 30541966, 32871173]
- GAD2+SLC6A6 complex acts on GABBR1 [CellChatDB, CellPhoneDB; PMID 30541966, 32871173]
- GAD2+SLC6A8 complex acts on GABBR1 [CellChatDB, CellPhoneDB; PMID 30541966, 32871173]
- CAMK2A (Calcium/calmodulin-dependent protein kinase type II subunit alpha) inhibits GABBR1 [SIGNOR, iPTMnet; PMID 20643921]
- CAMK2B (Calcium/calmodulin-dependent protein kinase type II subunit beta) inhibits GABBR1 [SIGNOR; PMID 37686242]
- GPR37 (Prosaposin receptor GPR37) acts on GABBR1 [Cellinker; PMID 28298427]
- KIF5B (Kinesin-1 heavy chain) activates GABBR1 [SIGNOR; PMID 17532644]
- MAPK1 (Mitogen-activated protein kinase 1) inhibits GABBR1 [SIGNOR; PMID 37686242]
- MAPK3 (Mitogen-activated protein kinase 3) inhibits GABBR1 [SIGNOR; PMID 37686242]
- Signalling regulators without a cited paper, each activates GABBR1: GAD1 [Wang]
- Phosphorylation at Ser868 by MAPK3 [SIGNOR; PMID 37686242]; CAMK2B [SIGNOR; PMID 37686242]; MAPK1 [SIGNOR; PMID 37686242]; CAMK2A [SIGNOR; PMID 20643921]
- Phosphorylation at Thr873 by MAPK3 [SIGNOR; PMID 37686242]; CAMK2B [SIGNOR; PMID 37686242]; MAPK1 [SIGNOR; PMID 37686242]
- Binding partners, no direction known: ABL1 [DOMINO, SPIKE; PMID 17474147]; CHFR [HPRD, SPIKE; PMID 16169070]; CRK [DOMINO, SPIKE; PMID 17474147]; FYN [DOMINO, SPIKE; PMID 17474147]; GABBR2 [BioGRID, DIP, HINT, HPMR, HPRD, IntAct, Lit-BM-17, SPIKE; PMID 26817839, 24305054, 16724110, 24658140, 24778228, 32494023, 32555460, 32580208, 32581365, 33058878, 33911284, 9872316, 10917635, 10075644]; NCK1 [DOMINO, SPIKE; PMID 17474147]; NSF [HPRD, SPIKE; PMID 16724110]; PIK3R1 [DOMINO, SPIKE; PMID 17474147]

Intercellular roles and location: adhesion, cell adhesion, cell surface, extracellular, intracellular, plasma membrane, plasma membrane transmembrane, receptor, secreted, transmembrane